A drug

[Efficacy]
- Intestinal regulator

The drug described above: Lactobacillus casei
KEGG drug D04351
Also called: Biolactis (TN)

[Classification]
- Risk category of Japanese OTC drugs > Third-class OTC drugs > Inorganic and organic chemicals > Biolactis

[Cross-references]
- CAS: 68333-14-2
- PubChem: 17398070
